Pathway figure: Schematic depicting proposed pathway for the generation of proximal or distal epithelial lineages in the lung on activation of human induced pluripotent stem cell (iPSC)-derived airway epithelium via Wnt signaling
Paper: Lung Repair and Regeneration in ARDS. Jesús Villar, et al. Chest. 2019 Mar;155(3):587-594. PMC6435939, F3
Text mining of the figure suggests these Homo sapiens genes: WNT2B, WNT6, WNT16, WNT4, WNT1, WNT2, WNT3, WNT10B, WNT11, WNT9A, WNT9B, WNT10A, WNT5A, WNT7B, WNT8A, WNT8B, WNT3A, WNT7A, WNT5B
